Oxalate degradation in Escherichia coli (strain K12 / MC4100 / BW2952)

Class: Metabolic intermediate degradation

Sub-pathway: CO(2) and formate from oxalate
Step 1 of 2: Formyl-CoA:oxalate CoA-transferase, gene frc (BWG_2142), UniProt C4ZVR1, EC 2.8.3.16
  formyl-CoA + oxalate = oxalyl-CoA + formate [RHEA:16545]
  Function: Involved in the catabolism of oxalate and in the adapatation to low pH via the induction of the oxalate-dependent acid tolerance response (ATR). Catalyzes the transfer of the CoA moiety from formyl-CoA to oxalate (By similarity).
  Evidence for the pathway: by sequence model
